Pathway figure: Signaling involved in CSCs that mediates melanoma progression
Paper: Therapeutic implications of cellular and molecular biology of cancer stem cells in melanoma. Dhiraj Kumar, et al. Mol Cancer. 2017;16:7. PMC5282877, Fig. 2
Possible Homo sapiens genes, matched automatically to the figure's text: IGFBP5, SMO, NOTCH1, IGF1R, NRAS, BRAF, RHOA, GLI1, GLI2, NUMB, MYC, CITED1, E2F1, HIF1A

Caption: Signaling involved in CSCs that mediates melanoma progression. Hedgehog signaling transcriptionally regulates E2F1 expression and promotes iASPP expression leading to melanoma progression. BRAF (V600E) and NRAS (Q61K) signaling induce miR-146a through MYC. This miRNA enhances the Notch signaling through downregulation of NUMB expression. Notch1 Intracellular Cleaved Domain (NICD1) translocates into the nucleus and transcriptionally regulates the expression of CD133 that preferentially activates the p-38 MAPK pathway-mediated AP-1-DNA binding. Additionally, AP-1-DNA binding also induced by Wnt signaling leading to higher melanoma metastasis and angiogenesis. IGF binds to their receptor (IGF1R) and activates the phosphorylation of ERK and p38 that leads to HIF1α-DNA binding and maintain melanoma stem-like phenotype. Selected EMT modulator such as TGFβ activates PI3K-Akt signaling pathway and induces amoeboidal cell migration and EMT phenotype in melanoma. iASPP: inhibitor of apoptosis-stimulating protein of p53; NICD1: notch1 intracellular cleaved domain; MAPK: mitogen-activated protein kinases; IGF1R: insulin growth factor receptor 1; IGFBP5: insulin growth factor binding protein 5; HIF: hypoxia-inducible factor; TGFβ: transforming growth factor beta; EMT: epithelial to mesenchymal transition
